Pathway figure: Neuro–immune cascade in Helicobacter pylori–driven gastric carcinogenesis
Paper: Immuno-neural mechanisms in gastrointestinal tumorigenesis: bridging inflammation, neural regulation, and therapeutic innovation. Yan Zhao, et al. Front Immunol. 2026 Feb 20;16(NA). PMC12963285, F1
Text mining of the figure suggests these Homo sapiens genes: IL1A, IL1B, TNF, NGF, CALCA, S100A12

Caption: Neuro–immune cascade in Helicobacter pylori–driven gastric carcinogenesis. Schematic representation of how chronic H. pylori infection reshapes the gastric mucosal microenvironment to promote tumor development. Left: H. pylori colonizes the gastric mucosal epithelium and releases virulence factors, activating resident and recruited immune cells, including macrophages and T lymphocytes. These cells secrete pro-inflammatory cytokines such as IL-1β and TNF-α, establishing a chronic inflammatory milieu that favors persistent bacterial survival and progressive epithelial injury. Middle: Inflammatory mediators modulate local neural circuits. Cholinergic nerve fibers stimulate gastric epithelial and emerging gastric cancer cells to overexpress nerve growth factor (NGF), which in turn drives neurogenesis and further ingrowth of cholinergic fibers, creating a pro-tumorigenic feed-forward loop. In parallel, nociceptive neurons release calcitonin gene-related peptide (CGRP), which acts on gastric cancer cells to support their survival and proliferation. Right: The combined effects of chronic inflammation and neural remodeling promote expansion and invasion of gastric cancer cells. A dashed vagal nerve indicates a potentially protective, anti-inflammatory pathway that becomes suppressed or dysregulated within the tumor microenvironment
